Pathway figure: Mechanistic insights into nitrogen removal performance and electron competition with mixed electron donor supply in a biofilm electrode reactor
Paper: Mechanistic insights into nitrogen removal performance and electron competition with mixed electron donor supply in a biofilm electrode reactor. Xin Yuan, et al. Eco Environ Health. 2025 Jun;4(2). PMC12141905, F6
Possible Homo sapiens genes, matched automatically to the figure's text: NBL1, CPSF4, NOC2L, NOS1, NOS2, NOS3, GAST, GALNS, PAGR1

Caption: Nitrate metabolic pathway in BER: ① Heterotrophic denitrification; ② Autotrophic denitrification; ③ Extracellular electron transfer
